Pathway figure: Relation of the insulin pathway to phosphatidylinositols
Paper: Can a Dietary Supplement Prevent Gestational Diabetes Mellitus?. Donald R. Coustan. Diabetes Care. 2013 Apr;36(4):777-779. PMC3609500, F1

Caption: Relation of the insulin pathway to phosphatidylinositols. The insulin receptor resides in the cell membrane. When its β subunit is phosphorylated by the presence of insulin, insulin receptor substrates (IRSs) are activated. P13K docks to the IRSs, which then leads to phosphorylation of phosphatidylinositol, eventuating in inulin action. It is postulated that myo-inositol may increase insulin sensitivity by making more phosphatidylinositol available. PI3K, phosphatidyl inositol 3-kinase; PDK1, phosphoinositide-dependent kinase 1; PKB, protein kinase B. (Adapted with permission from Agarwal AK, Garg A. Congenital generalized lipodystrophy: significance of triglyceride biosynthetic pathways. Trends Endocrinol Metab 2003;14:214–221.)
